Ortholog: DASH complex subunit DAD1
KEGG ortholog K11553
Symbol: DAD1

Functional classification
* KEGG Orthology (KO) > Brite Hierarchies > Protein families: genetic information processing > Chromosome and associated proteins
* Chromosome and associated proteins > Eukaryotic type > Centromeric chromatin formation proteins > Kinetochore proteins > Mis6 complex
* Chromosome and associated proteins > Eukaryotic type > Centromeric chromatin formation proteins > Kinetochore proteins > DASH complex

Genes in model organisms
* Saccharomyces cerevisiae (budding yeast): DAD1
* Schizosaccharomyces pombe (fission yeast): dad1

References
* Shiroiwa Y et al. Mis17 is a regulatory module of the Mis6-Mal2-Sim4 centromere complex that is required for the recruitment of CenH3/CENP-A in fission yeast. PLoS One 6:e17761 (2011) PMID:21445296
* Westermann S et al. Formation of a dynamic kinetochore- microtubule interface through assembly of the Dam1 ring complex. Mol Cell 17:277-90 (2005) PMID:15664196
